Relations of Homo sapiens ACAT1 in Recon X, through Pathway Commons
Pathway Commons derived these pairs by rule from the database's reactions. Any PMIDs belong to those reactions, and may not test the pair.

ACAT1 catalyses a step that follows the step catalysed by ACAA2 [PMID 676035, 3709573, 4721607, 7649996, 7775433, 7923814 and 14 more]; ACADM [PMID 676035, 2565344, 3035565, 9819701, 20195903, 20490924]; ACADS [PMID 676035, 2565344, 3035565, 20195903, 20490924]; ACADVL [PMID 676035, 20195903, 20490924]; ACOT2 [PMID 676035, 3709573, 5725512, 9153233, 10092594, 10578051 and 13 more]; ACOT7 [PMID 676035, 5725512, 9153233, 10092594, 10578051, 10817395 and 7 more]; ACSL1 [PMID 676035, 8584017, 9784915, 10479480, 10675551, 11707336]; ACSL3 [PMID 676035, 8584017, 9784915, 10479480, 10675551, 11707336]; ACSL4 [PMID 676035, 8584017, 9784915, 10479480, 10675551, 11707336]; ACSL5 [PMID 676035, 8584017, 9784915, 10479480, 10675551, 11707336]; ACSS1 [PMID 676035, 4326157, 11150295, 16788062, 17371050, 17762044 and 2 more]; ADH1A [PMID 676035]; ADH1B [PMID 676035]; ADH1C [PMID 676035]; ADH4 [PMID 676035]; ADH5 [PMID 676035]; ADH6 [PMID 676035]; ADH7 [PMID 676035]; ALAS1 [PMID 676035, 1939222, 2095458, 2263504, 3709573, 5725512 and 2 more]; ALAS2 [PMID 676035, 1939222, 2095458, 2263504, 3709573, 5725512 and 2 more]; ALDH6A1 [PMID 676035, 1527093, 6418146, 10947204, 17371050]; BCKDHB [PMID 676035, 2699399, 9665099]; CFAP410 [PMID 1735445, 1988962, 2355017, 6361812, 7892212, 8584017]; CPT2 [PMID 676035, 1528846, 5725512, 17371050]; CRAT [PMID 676035, 3759988, 5725512, 8584017, 11257506, 12526798 and 1 more].
ACAT1 catalyses a step that follows the step catalysed by CS [PMID 676035, 3709573, 6824331, 9792662, 9809442, 9933076 and 5 more]; DLD [PMID 676035, 3174635, 9045657, 12372595, 16049940, 16436377 and 2 more]; ECHS1 [PMID 676035, 8188708, 11580916, 20195903, 20490924]; ELOVL1 [PMID 5725512, 8584017, 10970790, 17371050, 23689133]; ENPP1 [PMID 676035, 1121274, 1679347, 3194209, 6378901, 8241273]; ENTPD1 [PMID 676035, 7592562, 11923312, 11994049, 13163064, 15893380]; ENTPD3 [PMID 676035, 7592562, 11923312, 11994049, 13163064, 15893380]; ENTPD8 [PMID 676035, 7592562, 11923312, 11994049, 13163064, 15893380]; GCAT [PMID 676035, 2263504, 3536927, 5725512, 10712613, 17371050 and 2 more]; GLYAT [PMID 657530, 676035, 931988, 3705620, 3707752, 3709573 and 6 more]; GMPS [PMID 4073493]; HADH [PMID 676035, 3709573, 8687463, 10231530, 17143551, 17143552 and 2 more]; HADHB [PMID 676035, 1550553, 3709573, 7649996, 7775433, 7923814 and 17 more]; HMGCL [PMID 676035, 8027038, 8440722, 11129331, 17371050, 20167786 and 1 more]; HMGCR [PMID 2991281, 5725512, 8584017, 10698924, 17371050]; HMGCS2 [PMID 676035, 3709573, 5725512, 7893153, 11479731, 17371050]; HSD17B10 [PMID 676035, 5725512, 12696021, 12872843, 15342248, 17143551 and 2 more]; IDH1 [PMID 1735445, 1988962, 2355017, 6361812, 7892212, 8584017]; IDH2 [PMID 1735445, 1988962, 2355017, 6361812, 7892212, 8584017]; MARK1 [PMID 1735445, 1988962, 2355017, 6361812, 7892212, 8584017]; MCAT [PMID 676035, 3709573, 12882974, 17371050]; MCCC1 [PMID 676035, 7059658]; MCCC2 [PMID 676035, 7059658]; MLYCD [PMID 676035, 10455107, 12123667, 12955715, 17371050]; NAGS [PMID 676035, 3709573, 5725512, 7126172, 8898873, 12459178 and 3 more].
ACAT1 catalyses a step that follows the step catalysed by NME1 [PMID 1735445, 1988962, 2355017, 6361812, 7892212, 8584017]; NME1-NME2 [PMID 1735445, 1988962, 2355017, 6361812, 7892212, 8584017]; NME2 [PMID 1735445, 1988962, 2355017, 6361812, 7892212, 8584017]; NME3 [PMID 1735445, 1988962, 2355017, 6361812, 7892212, 8584017]; NME4 [PMID 1735445, 1988962, 2355017, 6361812, 7892212, 8584017]; NME5 [PMID 1735445, 1988962, 2355017, 6361812, 7892212, 8584017]; NME6 [PMID 1735445, 1988962, 2355017, 6361812, 7892212, 8584017]; NME7 [PMID 1735445, 1988962, 2355017, 6361812, 7892212, 8584017]; OXCT1 [PMID 3709573, 6016620, 8751852, 10964512, 11756565, 17371050]; OXCT2 [PMID 3709573, 8751852, 10964512, 11756565]; PANK1 [PMID 676035, 1121274, 1679347, 3194209, 6378901, 8241273]; PANK2 [PMID 676035, 1121274, 1679347, 3194209, 6378901, 8241273]; PANK3 [PMID 676035, 1121274, 1679347, 3194209, 6378901, 8241273]; PANK4 [PMID 676035, 1121274, 1679347, 3194209, 6378901, 8241273]; PDHA1 [PMID 676035, 3174635, 9045657, 12372595, 16049940, 16436377 and 2 more]; PDHA2 [PMID 676035, 3174635, 9045657, 12372595, 16049940, 16436377 and 2 more]; PDHB [PMID 676035, 3174635, 9045657, 12372595, 16049940, 16436377 and 2 more]; PDHX [PMID 676035, 3174635, 9045657, 12372595, 16049940, 16436377 and 2 more]; PFKL [PMID 1735445, 1988962, 2355017, 6361812, 7892212, 8584017]; PFKM [PMID 1735445, 1988962, 2355017, 6361812, 7892212, 8584017]; PFKP [PMID 1735445, 1988962, 2355017, 6361812, 7892212, 8584017]; PGAP1 [PMID 8584017, 14734546]; PKLR [PMID 1735445, 1988962, 2355017, 6361812, 7892212, 8584017]; PKM [PMID 1735445, 1988962, 2355017, 6361812, 7892212, 8584017]; PPCDC [PMID 438652, 6173037, 8584017, 10749848, 10884298, 15026425].
ACAT1 catalyses a step that follows the step catalysed by SCD [PMID 676035, 8076640, 9620315]; SCD5 [PMID 676035, 8076640, 9620315]; SCP2 [PMID 676035, 10706581, 17371050]; SDS [PMID 34392, 676035, 6151837, 7696329, 11322891, 12545200 and 1 more]; SGPL1 [PMID 8584017, 11018465, 14570870]; SLC25A16 [PMID 676035, 3709573, 11158296, 14598172, 17242360, 17371050 and 1 more]; SLC27A2 [PMID 8584017, 9784915, 10479480]; SLC27A5 [PMID 6639941, 8584017]; SOAT1 [PMID 5725512, 8407899, 8584017, 9020103, 9857049, 15850387 and 1 more]; SPR [PMID 676035, 1735445, 1988962, 2355017, 6361812, 7892212]; SUCLA2 [PMID 676035, 3709573, 9765290, 9765291, 10727444, 13181903 and 5 more]; SUCLG1 [PMID 676035, 3709573, 9765290, 9765291, 10727444, 13181903 and 6 more]; SUCLG2 [PMID 676035, 3709573, 9765290, 9765291, 10727444, 13181903 and 5 more]; TUBA8 [PMID 676035, 8188708, 11580916].
ACAT1 catalyses a step that precedes the step catalysed by ACAA1 [PMID 676035, 3597357, 4062874, 5725512, 6766863, 10502673 and 2 more]; ACAA2 [PMID 676035, 3597357, 3709573, 4062874, 4721607, 7649996 and 17 more]; ACACB [PMID 676035, 5725512, 10677481, 17371050, 20952656]; ACAD10 [PMID 676035, 2565344, 3035565, 7698750, 8276399, 12359132 and 2 more]; ACAD11 [PMID 676035, 2565344, 3035565, 7698750, 8276399, 12359132 and 2 more]; ACAD8 [PMID 676035, 2565344, 3035565, 7698750, 8276399, 12359132 and 2 more]; ACAD9 [PMID 676035, 2565344, 3035565, 7698750, 8276399, 12359132 and 2 more]; ACADM [PMID 676035, 2565344, 3035565, 7698750, 8276399, 9819701 and 5 more]; ACADS [PMID 676035, 2565344, 3035565, 7698750, 8276399, 12359132 and 4 more]; ACADSB [PMID 676035, 2565344, 3035565, 7698750, 8276399, 12359132 and 2 more]; ACADVL [PMID 676035, 20195903, 20490924]; ACOT2 [PMID 676035, 9153233, 10092594, 10578051, 10817395, 10944470 and 5 more]; ACOT7 [PMID 676035, 9153233, 10092594, 10578051, 10817395, 10944470 and 5 more]; ACSL1 [PMID 676035, 8584017, 9784915, 10479480, 10548543, 10675551 and 2 more]; ACSL3 [PMID 676035, 8584017, 9784915, 10479480, 10675551, 11707336 and 1 more]; ACSL4 [PMID 676035, 8584017, 9784915, 10479480, 10675551, 11707336]; ACSL5 [PMID 676035, 8584017, 9784915, 10479480, 10675551, 11707336]; ACSM1 [PMID 676035, 3297476, 10434065, 11470804, 12616642, 17371050 and 2 more]; ACSS1 [PMID 676035, 4326157, 11150295, 16788062, 17371050, 17762044 and 2 more]; ADH1A [PMID 676035]; ADH1B [PMID 676035]; ADH1C [PMID 676035]; ADH4 [PMID 676035]; ADH5 [PMID 676035]; ADH6 [PMID 676035].
ACAT1 catalyses a step that precedes the step catalysed by ADH7 [PMID 676035]; ALDH6A1 [PMID 676035, 1527093, 6418146, 10947204, 17371050, 20167786 and 1 more]; BCKDHA [PMID 676035, 1429740, 2188967, 2365818, 2914958, 3718468 and 8 more]; BCKDHB [PMID 676035, 1429740, 2188967, 2365818, 2699399, 2914958 and 10 more]; CPT2 [PMID 676035, 1528846, 1988962, 7711730, 11274214, 17371050 and 2 more]; CRAT [PMID 676035, 3759988, 5725512, 11257506, 12526798, 17371050]; CS [PMID 676035, 3709573, 6824331, 9792662, 9809442, 9933076 and 5 more]; DBT [PMID 676035, 1429740, 2188967, 2365818, 2914958, 3718468 and 8 more]; DLD [PMID 676035, 1429740, 1542694, 2188967, 2365818, 2914958 and 19 more]; DLST [PMID 676035, 1542694, 2188967, 8076640, 9727038, 11752427 and 5 more]; ECHS1 [PMID 676035, 20195903, 20490924]; ENPP1 [PMID 676035, 1121274, 1679347, 3194209, 6378901, 8241273]; ENTPD1 [PMID 676035, 7592562]; ENTPD3 [PMID 676035, 7592562]; ENTPD8 [PMID 676035, 7592562]; GCAT [PMID 676035, 3536927, 5725512, 10712613, 17371050, 20167786 and 1 more]; GLYAT [PMID 657530, 676035, 3707752, 10079066, 10903396, 11406611]; GMPS [PMID 676035, 4073493]; HADH [PMID 676035, 17143551, 17143552, 20195903, 20490924]; HADHB [PMID 676035, 1550553, 3597357, 4062874, 7639525, 7649996 and 19 more]; HMGCS2 [PMID 676035, 3709573, 5725512, 7893153, 11479731, 17371050]; HSD17B10 [PMID 676035, 12872843, 17143551, 17143552]; MCAT [PMID 676035, 12882974]; MCCC1 [PMID 676035, 7059658]; MCCC2 [PMID 676035, 7059658].
ACAT1 catalyses a step that precedes the step catalysed by MYO5B [PMID 676035, 3597357, 4062874, 10502673]; NAGS [PMID 676035, 3709573, 5725512, 7126172, 8898873, 12459178 and 3 more]; OGDH [PMID 676035, 1542694, 8076640, 20167786, 30929736, 33684457 and 1 more]; OXCT1 [PMID 10964512, 11756565]; OXCT2 [PMID 10964512, 11756565]; PANK1 [PMID 676035, 1121274, 1679347, 3194209, 6378901, 8241273]; PANK2 [PMID 676035, 1121274, 1679347, 3194209, 6378901, 8241273]; PANK3 [PMID 676035, 1121274, 1679347, 3194209, 6378901, 8241273]; PANK4 [PMID 676035, 1121274, 1679347, 3194209, 6378901, 8241273]; PCCA [PMID 676035, 3460076, 5725512, 6765947, 8188292, 8434582 and 3 more]; PCCB [PMID 676035, 3460076, 5725512, 6765947, 8188292, 8434582 and 3 more]; PDHA1 [PMID 676035, 3174635, 9045657, 12372595, 16049940, 16436377 and 2 more]; PDHA2 [PMID 676035, 3174635, 9045657, 12372595, 16049940, 16436377 and 2 more]; PDHB [PMID 676035, 3174635, 9045657, 12372595, 16049940, 16436377 and 2 more]; PDHX [PMID 676035, 1542694, 3174635, 9045657, 12372595, 16049940 and 3 more]; PPCDC [PMID 438652, 6173037, 8584017, 10749848, 10884298, 15026425]; SCD [PMID 676035, 8076640, 9620315]; SCD5 [PMID 676035, 8076640, 9620315]; SCP2 [PMID 676035, 10706581, 17371050]; SDS [PMID 34392, 676035, 6151837, 7696329, 11322891, 12545200 and 1 more]; SLC25A16 [PMID 676035, 14598172]; SLC27A2 [PMID 8584017, 9784915, 10198260, 10479480, 17371050, 21683154]; SLC27A5 [PMID 6639941, 8584017, 17371050]; SPR [PMID 676035, 1735445, 1988962, 2355017, 6361812, 7892212]; SUCLA2 [PMID 676035, 9765291, 13783048].
ACAT1 catalyses a step that precedes the step catalysed by SUCLG1 [PMID 676035, 9765291, 13783048]; SUCLG2 [PMID 676035, 9765291, 13783048].
ACAT1 controls consumption of 2-methylacetoacetyl-CoA(4-) [PMID 676035, 5725512]; acetoacetyl-CoA(4-) [PMID 3709573, 17371050]; acetyl-CoA(4-) [PMID 676035, 17371050, 20167786, 34289383]; coenzyme A(4-) [PMID 676035, 3709573, 5725512, 8584017, 17371050]; hexadecanoic acid [PMID 8584017]; propionyl-CoA(4-) [PMID 676035].
ACAT1 controls production of 2-methylacetoacetyl-CoA(4-) [PMID 676035]; acetoacetyl-CoA(4-) [PMID 17371050]; acetyl-CoA(4-) [PMID 676035, 3709573, 5725512, 17371050]; adenosine 5'-monophosphate [PMID 8584017]; coenzyme A(4-) [PMID 676035, 17371050, 20167786, 34289383]; palmitoyl-CoA(4-) [PMID 8584017]; propionyl-CoA(4-) [PMID 676035, 5725512].